Ortholog: neuronatin
KEGG ortholog K26470
Symbol: NNAT

## Genes in model organisms
Homo sapiens (human): NNAT
Rattus norvegicus (rat): Nnat
